# The Clarin (CLRN) Family (TC 9.A.46)

Transporter Classification Database family. Class 9: Incompletely Characterized Transport Systems; subclass 9.A: Recognized transporters of unknown biochemical mechanism. Superfamily: Tetraspan Junctional Complex Protein or MARVEL (4JC) Superfamily.

Usher syndrome type 3 (USH3) is an autosomal recessive disorder characterized by the association of post-lingual progressive hearing loss, progressive visual loss due to retinitis pigmentosa and variable presence of vestibular dysfunction (Adato et al., 2002). The full length USH3A transcript encodes clarin-1 (CLRN1), a four-transmembrane-domain protein of the tetraspanin family, with 3 vertebrate paralogues, Clarin-1, 2 and 3. Limited sequence homology to stargazin, a cerebellar synapse four-transmembrane-domain protein, suggested a role for clarin-1 in hair cell and photoreceptor cell synapses, as well as a common pathophysiological pathway for different Usher syndromes (Adato et al., 2002). CLRN1 is nonessential in the mouse retina but is required for cochlear hair cell development (Geller et al., 2009). Cones were observed centrally but not in regions with scotomas, and retinal pigment epithelial cells were visible in regions without cones in patients with CLRN1 mutations.

Mice carrying null mutations in the clarin-1 gene (Clrn1(-/-)) show loss of hair cell function. Immunohistochemistry and patch-clamp recordings of Ca2+ currents and membrane capacitance from inner hair cells showed that clarin-1 is not essential for formation or function of ribbon synapses. However, reduced cochlear microphonic potentials, FM1-43 [N-(3-triethylammoniumpropyl)-4-(4-(dibutylamino)styryl) pyridinium dibromide] loading, and transduction currents pointed to diminished cochlear hair bundle function in Clrn1(-/-) mice. Electron microscopy of cochlear hair cells revealed loss of some tall stereocilia and gaps in the v-shaped bundle, although tip links and staircase arrangement of stereocilia were not primarily affected by Clrn1(-/-) mutations. Human clarin-1 protein expressed in transfected mouse cochlear hair cells localized to the bundle; however, the pathogenic variant p.N48K failed to localize to the bundle. Thus, CLRN1 is an essential hair bundle protein (Geller et al. 2009).

The molecular mechanisms underlying hair cell synaptic maturation are not well understood. Cadherin-23 (CDH23), protocadherin-15 (PCDH15) and the very large G-protein coupled receptor 1 (VLGR1) have been implicated in the development of cochlear hair cell stereocilia. Mutations in CDH23, PCDH15, VLGR1 and clarin-1 cause Usher syndrome, characterized by congenital deafness, vestibular dysfunction and retinitis pigmentosa. Zallocchi et al. (2012) demonstrated developmental expression of these Usher proteins in afferent spiral ganglion neurons and hair cell synapses. They identified a novel synaptic Usher complex comprised of clarin-1 and specific isoforms of CDH23, PCDH15 and VLGR1. To establish the in vivo relevance of this complex, they performed morphological and quantitative analyses of the neuronal fibers and their synapses in the Clrn1-/- mouse. Thus, usher protein complexes comprised of specific protein isoforms probably function in synaptic maturation.